# Neuronal nicotinic acetylcholine receptor complex, 3xalpha4-2xbeta2
Organism: Homo sapiens
Complex Portal accession: CPX-168
Also called: neuronal acetylcholine receptor; alpha4-beta2; neuronal nicotinic acetylcholine-gated ion channel complex; neuronal nicotinic cholinergic receptor complex, alpha4-beta2; neuronal nicotinic acetylcholine-gated receptor-channel complex; neuronal nicotinic acetylcholine-gated cation channel complex; neuronal nicotinic acetylcholine-gated receptor complex; ionotropic acetylcholine receptor complex
Assembly: Heteropentamer

A ligand-gated ion channel receptor complex that is sensitive to endogenous achetylcholine and exogenous nicotinic agents. Ligand binding causes a conformational change of the receptor resulting in the formation of a pore that is permeable to Na+ and/or Ca2+ (inward) and K+ (outward) thereby depolarising the neuron. Mediates fast, short-lived, mainly pre-synaptic transmission of neurotransmitters. Major receptor in Central Nervous System and predominantly found in cerebellum, cortex, forebrain, hippocampus, mesencephalon, striatum, superior colliculus and thalamus. Up-regulated by pro-inflammatory cytokines, for example TNF-alpha.

Properties: The alpha4-beta2 complex is found with stoichiometry of 2:3 (CPX-2180) and 3:2; the 2:3-type is the receptor that is most sensitive to nicotine exposure and desensitisation. Upon chronic exposure it takes over from the 3:2-type. The 3:2-type is the acetylcholine receptor most permeable to Ca2+. The alpha subunit always supplies the ‘plus’-side of the ligand binding interface and determines ligand affinity whilst any subunit can supply the ‘minus’-binding side which determines ligand selectivity. At least two ligand binding sides are present. Each subunit has four transmembrane domains and the transmembrane domains line the channel, influencing channel conductance and ion selectivity. Signal sequences guide cotranslational assembly in the ER membrane. Palmitoylation of cysteine residues during assembly influences cell-specific expression on the plasma membrane. N-linked, NH2-terminal glycosylation is required for insertion into the plasma membrane. Phosphorylation of the cytoplasmic loop regulates assembly, expression and function. MW ~290 kD for pentamer.

Gene Ontology: nicotinic acetylcholine-gated receptor-channel complex (GO:0005892); acetylcholine-gated cation channel activity (GO:0022848); membrane depolarization (GO:0051899); acetylcholine binding (GO:0042166)

Components:
- CHRNB2 processed chain (Neuronal acetylcholine receptor subunit beta-2, UniProt P17787-PRO_0000000379), 2 copies
- CHRNA4 processed chain (Neuronal acetylcholine receptor subunit alpha-4, UniProt P43681-PRO_0000000351), 3 copies

Ligands: acetylcholine (CHEBI:15355); nicotine (CHEBI:18723)
Disease: Epilepsy (various forms); Susceptibility to nicotine dependence: Long term nicotine use can lead to neural adaptation either through post-translational upregulation of receptors at the plasma membrane, especially the high-affinity alpha4-beta2 type, or desensitisation or permanent inactivation affecting endogenous acetylcholine activation and pre-synaptic dopamine release.; Parkinson disease: A progressive, degenerative neurologic disease characterized by a TREMOR that is maximal at rest, retropulsion (i.e. a tendency to fall backwards), rigidity, stooped posture, slowness of voluntary movements, and a mask-like facial expression. Pathologic features include loss of melanin containing neurons in the substantia nigra and other pigmented nuclei of the brainstem. LEWY BODIES are present in the substantia nigra and locus coeruleus. Reduced receptor expression found only in the substantia nigra pars compacta.; Alzheimer’s Disease: A progressive, neurodegenerative disease characterized by loss of function and death of nerve cells in several areas of the brain leading to loss of cognitive function such as memory and language. Alzheimer’s Disease patients present with loss of acetylcholine receptor expression in the brain except for astrocytes which express more receptors with age. Beta-amyloid(1-42) inhibits acetylcholine receptor in rat hippocampal neurons.
Rhea reactions: RHEA:29463, RHEA:29671, RHEA:34963
Reactome: R-HSA-532625
ChEMBL targets: CHEMBL1907589
Evidence: physical interaction evidence used in manual assertion (ECO:0000353); intact:EBI-10690292
References: PMID 15470079, PMID 25869137, PMID 19126755, PMID 10353988, PMID 19481063, PMID 25460185